Summary of checkpoint factors
Novel Checkpoint Pathway Organization Promotes Genome Stability in Stationary-Phase Yeast Cells. Bonnie Alver, et al. Mol Cell Biol. 2013 Jan;33(2):457-472. PMC3554122, F1

Summary of checkpoint factors. (a) In Saccharomyces cerevisiae, several checkpoints regulate cell cycle progression to ensure that DNA damage or errors made during replication or mitosis can be effectively repaired. These checkpoints include the replication checkpoint, intra-S-phase checkpoint, DNA damage checkpoints, and mitotic checkpoint. Each utilizes several pathways to signal and activate cell cycle arrest. (b) In stationary-phase G0 cells, only a subset of the checkpoint proteins have roles in maintaining DNA stability. Genes overlaid with an X are not active in G0 in the indicated pathway. Genes shown in bold exhibit the strongest phenotype. Question marks designate speculative interactions or pathways. The pathway denoted in gray dotted lines represents a Rad9p-dependent backup pathway that is activated when Mrc1p function is compromised.

Possible Homo sapiens genes, matched automatically to the figure's text: MRC1, BUB3, RAD17
